OR5B21: pathway-derived functional interactions
Reactome functional interaction network. Organism: Homo sapiens.

OR5B21 is acted on by [activation] REEP1.
OR5B21 is functionally linked, without direction, to [same complex, shared input] RTP1, RTP2.